Reaction: 1-18:0-2-lysophosphatidylcholine (MNXM1091651) + (9Z)-hexadecenoyl-CoA (MNXM1364251) = Phosphatidylcholine(18:0/16:1(9Z)) (MNXM1093750) + CoA (MNXM727276)
Not balanced or not checked.
Compounds:
- 1-18:0-2-lysophosphatidylcholine (MNXM1091651; biggM:1agpc180)
- (9Z)-hexadecenoyl-CoA (MNXM1364251; chebi:61540), C37H60N7O17P3S, charge -4, SMILES CCCCCC/C=C\CCCCCCCC(=O)SCCNC(=O)CCNC(=O)[C@H](O)C(C)(C)COP(=O)([O-])OP(=O)([O-])OC[C@H]1O[C@@H](N2C=NC3=C2N=CN=C3N)[C@H](O)[C@@H]1OP(=O)([O-])[O-]
- Phosphatidylcholine(18:0/16:1(9Z)) (MNXM1093750; biggM:pc1801619Z)
- CoA (MNXM727276; chebi:57287), C21H32N7O16P3S, charge -4, SMILES CC(C)(COP(=O)([O-])OP(=O)([O-])OC[C@H]1O[C@@H](N2C=NC3=C2N=CN=C3N)[C@H](O)[C@@H]1OP(=O)([O-])[O-])[C@@H](O)C(=O)NCCC(=O)NCCS

The same reaction in each source database:
- BiGG: Coenzyme A + Phosphatidylcholine(18:0/16:1(9Z)) = Hexadecenoyl-CoA (n-C16:1CoA) + 1-18:0-2-lysophosphatidylcholine

Names: 2-lysophosphatidylcholine O-acyl transferase (18:0/16:1(9Z))

Source identifiers: BiGG LPCAT_STC_HDE_sn2_c
MetaNetX MNXR159335
